SGK1 Activity is Modulated by Resistin in Vascular Smooth Muscle Cells and in the Aorta in Response to Diet-Induced Obesity
SGK1 Activity is Modulated by Resistin in Vascular Smooth Muscle Cells and in the Aorta in Response to Diet-Induced Obesity. Takara A. Scott, et al. Obesity (Silver Spring). ;24(3):678-686. PMC4987962, F8

Resistin binds to TLR4 activating the PI3K pathway. This in turn phosphorylates SGK1 at S422 leading to its activation and the initiation of VSMC processes that promote VSMC dysfunction and the perpetuation of vascular disease.

Possible Mus musculus genes, matched automatically to the figure's text: Tlr4, smc, Sgk1
